Reaction: an aralkylamine + 2 Cu(2+) + H2O = an aromatic aldehyde + NH4(+) + 2 Cu(+)
Not balanced or not checked.
Compounds:
- an aralkylamine (MNXM1363615; metacycM:Aralkylamines), CH5N*, charge 1, SMILES [*]C[NH3+]
- Cu(2+) (MNXM731166; chebi:29036), Cu, charge 2, SMILES [Cu+2]
- H2O (WATER; mnx:WATER), H2O, charge 0, SMILES [H]O[H]
- an aromatic aldehyde (MNXM5058; chebi:33855), CHO*, charge 0, SMILES [*]C=O
- NH4(+) (MNXM729302; chebi:28938), H4N, charge 1, SMILES [H][N+]([H])([H])[H]
- Cu(+) (MNXM734750; chebi:49552), Cu, charge 1, SMILES [Cu+]

The same reaction in each source database:
- MetaCyc: an aralkylamine + H2O + 2 an oxidized azurin => an aromatic aldehyde + ammonium + 2 a reduced azurin + 2 H+

Names: aralkylamine dehydrogenase (azurin)
EC numbers: 1.4.9.2 (aralkylamine dehydrogenase (azurin))
Source identifiers: MetaCyc ARALKYLAMINE-DEHYDROGENASE-RXN
MetaNetX MNXR115704
